# GERMAN_MIR161

Organism: Arabidopsis thaliana
Source: PlantGSEA

Putative targets of mir161 by  German et al. Global identification of microRNA–target RNA pairs by parallel analysis of RNA ends. Nature Biotechnology 26:941-946.

Genes (16):
AT1G63080, AT1G63630, AT1G62910, AT1G62590, AT1G63130, AT1G06580, NG1, AT5G41170, RPF3, RPF2, AT1G63400, AT1G63330, AT1G64580, AT1G63150, AT5G16640, AT1G63230

Collection: other
